AAur_4078 regulon
Beutenbergia cavernae DSM 12333, RegPrecise 3

Biological process: Galactosides utilization
Regulator family: LacI
Regulator locus tag: Bcav_3075
Regulog: AAur_4078 - Micrococcineae
Regulator type: Transcription factor
Regulation mode: repressor
Size: 6 genes in 2 operons
Method: comparative genomics reconstruction; positions are relative to the first gene's start codon

Regulated operons:
Operon lacA-Bcav_3077-Bcav_3078-Bcav_3079-ganA
  Sites: TCCTGTGCACGATCACGGTT at -147 (score 5.1); TGCTGTGCACGGTCCCAGCC at -78 (score 5.4)
  lacA (Bcav_3076): Beta-galactosidase (EC 3.2.1.23)
  Bcav_3077: Predicted galactosides ABC transporter, substrate-binding protein
  Bcav_3078: Predicted galactosides ABC transporter, permease protein
  Bcav_3079: Predicted galactosides ABC transporter, permease protein 2
  ganA (Bcav_3080): Arabinogalactan endo-1,4-beta-galactosidase (EC 3.2.1.89)
Operon SAV_1329
  Sites: GGCTGGGACCGTGCACAGCA at -142 (score 5.4); AACCGTGATCGTGCACAGGA at -73 (score 5.1)
  SAV_1329 (Bcav_3075): Predicted galactosides utilization transcriptional regulator, LacI-family
